Possible Mus musculus genes, matched automatically to the figure's text: gs, Gs, ac

Caption: PDE8 regulates Teff cell adhesion. The complex formed between PDE8A and Raf-1 controls adhesion of activated Teff cells through the establishment of tethers between integrin LFA-1 and ICAM-1. PKA becomes activated through the cAMP signaling pathway in response to ligand binding to GPCRs or the Tell receptor. PKA phosphorylates Raf-1 at S259 (P) which inhibits its function to promote adhesion. PDE8A in complex with Raf-1 protects Raf-1 from inhibitory PKA phosphorylation by locally degrading cAMP. PDE8 inhibition or complex disruption leads to an increase of cAMP-dependent PKA activation and Raf-1 phosphorylation at the inhibitory site S259 (P). Action of the PDE8 selective inhibitor PF-04957325 (PDE8i) or disruption of the PDE8A-Raf-1 complex by a signaling disruptor promotes Raf-1 phosphorylation and subsequently inhibits T cell adhesion. This significantly changes Raf-1 activity in T cells. Inhibiting PDE8 targets the tethers formed between LFA-1 and ICAM-1, thereby altering adhesion, spreading and migration of T cells when tested under shear stress conditions. In contrast, PDE4 inhibition (PDE4i) leads to an increase of a pool of cAMP and the activation of PKA signaling localized in signaling complexes that inhibit T cell receptor (TCR) signaling and subsequent T cell activation, cytokine production and proliferation.
Paper: The Role of PDE8 in T Cell Recruitment and Function in Inflammation. Paul M. Epstein, et al. Front Cell Dev Biol. 2021;9:636778. PMC8085600, F1
Pathway figure: PDE8 in T Cell Recruitment and Function in Inflammation
